Organism: Homo sapiens

Regulation collected from pathway and interaction resources:
1. BIRC6+RPS27A complex activates [this gene product] [SIGNOR; PMID 34199813]
2. BIRC6+UBA52 complex activates [this gene product] [SIGNOR; PMID 34199813]
3. BIRC6+UBB complex activates [this gene product] [SIGNOR; PMID 34199813]
4. BIRC6+UBC complex activates [this gene product] [SIGNOR; PMID 34199813]
5. RPS27A+UBE2A complex activates [this gene product] [SIGNOR; PMID 34199813]
6. RPS27A+UBE2B complex activates [this gene product] [SIGNOR; PMID 34199813]
7. RPS27A+UBE2C complex activates [this gene product] [SIGNOR; PMID 34199813]
8. RPS27A+UBE2D1 complex activates [this gene product] [SIGNOR; PMID 34199813]
9. RPS27A+UBE2D2 complex activates [this gene product] [SIGNOR; PMID 34199813]
10. RPS27A+UBE2D3 complex activates [this gene product] [SIGNOR; PMID 34199813]
11. RPS27A+UBE2D4 complex activates [this gene product] [SIGNOR; PMID 34199813]
12. RPS27A+UBE2E1 complex activates [this gene product] [SIGNOR; PMID 34199813]
13. RPS27A+UBE2E2 complex activates [this gene product] [SIGNOR; PMID 34199813]
14. RPS27A+UBE2E3 complex activates [this gene product] [SIGNOR; PMID 34199813]
15. RPS27A+UBE2G1 complex activates [this gene product] [SIGNOR; PMID 34199813]
16. RPS27A+UBE2G2 complex activates [this gene product] [SIGNOR; PMID 34199813]
17. RPS27A+UBE2H complex activates [this gene product] [SIGNOR; PMID 34199813]
18. RPS27A+UBE2I complex activates [this gene product] [SIGNOR; PMID 34199813]
19. RPS27A+UBE2J1 complex activates [this gene product] [SIGNOR; PMID 34199813]
20. RPS27A+UBE2J2 complex activates [this gene product] [SIGNOR; PMID 34199813]
21. RPS27A+UBE2K complex activates [this gene product] [SIGNOR; PMID 34199813]
22. RPS27A+UBE2L3 complex activates [this gene product] [SIGNOR; PMID 34199813]
23. RPS27A+UBE2L5 complex activates [this gene product] [SIGNOR; PMID 34199813]
24. RPS27A+UBE2L6 complex activates [this gene product] [SIGNOR; PMID 34199813]
25. RPS27A+UBE2M complex activates [this gene product] [SIGNOR; PMID 34199813]
26. RPS27A+UBE2N complex activates [this gene product] [SIGNOR; PMID 34199813]
27. RPS27A+UBE2NL complex activates [this gene product] [SIGNOR; PMID 34199813]
28. RPS27A+UBE2Q1 complex activates [this gene product] [SIGNOR; PMID 34199813]
29. RPS27A+UBE2Q2 complex activates [this gene product] [SIGNOR; PMID 34199813]
30. RPS27A+UBE2R2 complex activates [this gene product] [SIGNOR; PMID 34199813]
31. RPS27A+UBE2S complex activates [this gene product] [SIGNOR; PMID 34199813]
32. RPS27A+UBE2T complex activates [this gene product] [SIGNOR; PMID 34199813]
33. RPS27A+UBE2U complex activates [this gene product] [SIGNOR; PMID 34199813]
34. RPS27A+UBE2V1 complex activates [this gene product] [SIGNOR; PMID 34199813]
35. RPS27A+UBE2V2 complex activates [this gene product] [SIGNOR; PMID 34199813]
36. RPS27A+UBE2W complex activates [this gene product] [SIGNOR; PMID 34199813]
37. RPS27A+UBE2Z complex activates [this gene product] [SIGNOR; PMID 34199813]
38. UBA52+UBE2A complex activates [this gene product] [SIGNOR; PMID 34199813]
39. UBA52+UBE2B complex activates [this gene product] [SIGNOR; PMID 34199813]
40. UBA52+UBE2C complex activates [this gene product] [SIGNOR; PMID 34199813]
41. UBA52+UBE2D1 complex activates [this gene product] [SIGNOR; PMID 34199813]
42. UBA52+UBE2D2 complex activates [this gene product] [SIGNOR; PMID 34199813]
43. UBA52+UBE2D3 complex activates [this gene product] [SIGNOR; PMID 34199813]
44. UBA52+UBE2D4 complex activates [this gene product] [SIGNOR; PMID 34199813]
45. UBA52+UBE2E1 complex activates [this gene product] [SIGNOR; PMID 34199813]
46. UBA52+UBE2E2 complex activates [this gene product] [SIGNOR; PMID 34199813]
47. UBA52+UBE2E3 complex activates [this gene product] [SIGNOR; PMID 34199813]
48. UBA52+UBE2G1 complex activates [this gene product] [SIGNOR; PMID 34199813]
49. UBA52+UBE2G2 complex activates [this gene product] [SIGNOR; PMID 34199813]
50. UBA52+UBE2H complex activates [this gene product] [SIGNOR; PMID 34199813]
51. UBA52+UBE2I complex activates [this gene product] [SIGNOR; PMID 34199813]
52. UBA52+UBE2J1 complex activates [this gene product] [SIGNOR; PMID 34199813]
53. UBA52+UBE2J2 complex activates [this gene product] [SIGNOR; PMID 34199813]
54. UBA52+UBE2K complex activates [this gene product] [SIGNOR; PMID 34199813]
55. UBA52+UBE2L3 complex activates [this gene product] [SIGNOR; PMID 34199813]
56. UBA52+UBE2L5 complex activates [this gene product] [SIGNOR; PMID 34199813]
57. UBA52+UBE2L6 complex activates [this gene product] [SIGNOR; PMID 34199813]
58. UBA52+UBE2M complex activates [this gene product] [SIGNOR; PMID 34199813]
59. UBA52+UBE2N complex activates [this gene product] [SIGNOR; PMID 34199813]
60. UBA52+UBE2NL complex activates [this gene product] [SIGNOR; PMID 34199813]
61. UBA52+UBE2Q1 complex activates [this gene product] [SIGNOR; PMID 34199813]
62. UBA52+UBE2Q2 complex activates [this gene product] [SIGNOR; PMID 34199813]
63. UBA52+UBE2R2 complex activates [this gene product] [SIGNOR; PMID 34199813]
64. UBA52+UBE2S complex activates [this gene product] [SIGNOR; PMID 34199813]
65. UBA52+UBE2T complex activates [this gene product] [SIGNOR; PMID 34199813]
66. UBA52+UBE2U complex activates [this gene product] [SIGNOR; PMID 34199813]
67. UBA52+UBE2V1 complex activates [this gene product] [SIGNOR; PMID 34199813]
68. UBA52+UBE2V2 complex activates [this gene product] [SIGNOR; PMID 34199813]
69. UBA52+UBE2W complex activates [this gene product] [SIGNOR; PMID 34199813]
70. UBA52+UBE2Z complex activates [this gene product] [SIGNOR; PMID 34199813]
71. UBB+UBE2A complex activates [this gene product] [SIGNOR; PMID 34199813]
72. UBB+UBE2B complex activates [this gene product] [SIGNOR; PMID 34199813]
73. UBB+UBE2C complex activates [this gene product] [SIGNOR; PMID 34199813]
74. UBB+UBE2D1 complex activates [this gene product] [SIGNOR; PMID 34199813]
75. UBB+UBE2D2 complex activates [this gene product] [SIGNOR; PMID 34199813]
76. UBB+UBE2D3 complex activates [this gene product] [SIGNOR; PMID 34199813]
77. UBB+UBE2D4 complex activates [this gene product] [SIGNOR; PMID 34199813]
78. UBB+UBE2E1 complex activates [this gene product] [SIGNOR; PMID 34199813]
79. UBB+UBE2E2 complex activates [this gene product] [SIGNOR; PMID 34199813]
80. UBB+UBE2E3 complex activates [this gene product] [SIGNOR; PMID 34199813]
81. UBB+UBE2G1 complex activates [this gene product] [SIGNOR; PMID 34199813]
82. UBB+UBE2G2 complex activates [this gene product] [SIGNOR; PMID 34199813]
83. UBB+UBE2H complex activates [this gene product] [SIGNOR; PMID 34199813]
84. UBB+UBE2I complex activates [this gene product] [SIGNOR; PMID 34199813]
85. UBB+UBE2J1 complex activates [this gene product] [SIGNOR; PMID 34199813]
86. UBB+UBE2J2 complex activates [this gene product] [SIGNOR; PMID 34199813]
87. UBB+UBE2K complex activates [this gene product] [SIGNOR; PMID 34199813]
88. UBB+UBE2L3 complex activates [this gene product] [SIGNOR; PMID 34199813]
89. UBB+UBE2L5 complex activates [this gene product] [SIGNOR; PMID 34199813]
90. UBB+UBE2L6 complex activates [this gene product] [SIGNOR; PMID 34199813]
91. UBB+UBE2M complex activates [this gene product] [SIGNOR; PMID 34199813]
92. UBB+UBE2N complex activates [this gene product] [SIGNOR; PMID 34199813]
93. UBB+UBE2NL complex activates [this gene product] [SIGNOR; PMID 34199813]
94. UBB+UBE2Q1 complex activates [this gene product] [SIGNOR; PMID 34199813]
95. UBB+UBE2Q2 complex activates [this gene product] [SIGNOR; PMID 34199813]
96. UBB+UBE2R2 complex activates [this gene product] [SIGNOR; PMID 34199813]
97. UBB+UBE2S complex activates [this gene product] [SIGNOR; PMID 34199813]
98. UBB+UBE2T complex activates [this gene product] [SIGNOR; PMID 34199813]
99. UBB+UBE2U complex activates [this gene product] [SIGNOR; PMID 34199813]
100. UBB+UBE2V1 complex activates [this gene product] [SIGNOR; PMID 34199813]
101. UBB+UBE2V2 complex activates [this gene product] [SIGNOR; PMID 34199813]
102. UBB+UBE2W complex activates [this gene product] [SIGNOR; PMID 34199813]
103. UBB+UBE2Z complex activates [this gene product] [SIGNOR; PMID 34199813]
104. UBC+UBE2A complex activates [this gene product] [SIGNOR; PMID 34199813]
105. UBC+UBE2B complex activates [this gene product] [SIGNOR; PMID 34199813]
106. UBC+UBE2C complex activates [this gene product] [SIGNOR; PMID 34199813]
107. UBC+UBE2D1 complex activates [this gene product] [SIGNOR; PMID 34199813]
108. UBC+UBE2D2 complex activates [this gene product] [SIGNOR; PMID 34199813]
109. UBC+UBE2D3 complex activates [this gene product] [SIGNOR; PMID 34199813]
110. UBC+UBE2D4 complex activates [this gene product] [SIGNOR; PMID 34199813]
111. UBC+UBE2E1 complex activates [this gene product] [SIGNOR; PMID 34199813]
112. UBC+UBE2E2 complex activates [this gene product] [SIGNOR; PMID 34199813]
113. UBC+UBE2E3 complex activates [this gene product] [SIGNOR; PMID 34199813]
114. UBC+UBE2G1 complex activates [this gene product] [SIGNOR; PMID 34199813]
115. UBC+UBE2G2 complex activates [this gene product] [SIGNOR; PMID 34199813]
116. UBC+UBE2H complex activates [this gene product] [SIGNOR; PMID 34199813]
117. UBC+UBE2I complex activates [this gene product] [SIGNOR; PMID 34199813]
118. UBC+UBE2J1 complex activates [this gene product] [SIGNOR; PMID 34199813]
119. UBC+UBE2J2 complex activates [this gene product] [SIGNOR; PMID 34199813]
120. UBC+UBE2K complex activates [this gene product] [SIGNOR; PMID 34199813]
121. UBC+UBE2L3 complex activates [this gene product] [SIGNOR; PMID 34199813]
122. UBC+UBE2L5 complex activates [this gene product] [SIGNOR; PMID 34199813]
123. UBC+UBE2L6 complex activates [this gene product] [SIGNOR; PMID 34199813]
124. UBC+UBE2M complex activates [this gene product] [SIGNOR; PMID 34199813]
125. UBC+UBE2N complex activates [this gene product] [SIGNOR; PMID 34199813]
126. UBC+UBE2NL complex activates [this gene product] [SIGNOR; PMID 34199813]
127. UBC+UBE2Q1 complex activates [this gene product] [SIGNOR; PMID 34199813]
128. UBC+UBE2Q2 complex activates [this gene product] [SIGNOR; PMID 34199813]
129. UBC+UBE2R2 complex activates [this gene product] [SIGNOR; PMID 34199813]
130. UBC+UBE2S complex activates [this gene product] [SIGNOR; PMID 34199813]
131. UBC+UBE2T complex activates [this gene product] [SIGNOR; PMID 34199813]
132. UBC+UBE2U complex activates [this gene product] [SIGNOR; PMID 34199813]
133. UBC+UBE2V1 complex activates [this gene product] [SIGNOR; PMID 34199813]
134. UBC+UBE2V2 complex activates [this gene product] [SIGNOR; PMID 34199813]
135. UBC+UBE2W complex activates [this gene product] [SIGNOR; PMID 34199813]
136. UBC+UBE2Z complex activates [this gene product] [SIGNOR; PMID 34199813]
137. hsa-miR-1256 targets the mRNA of [this gene product] [miRTarBase; PMID 22805767]
138. hsa-miR-29a-3p targets the mRNA of [this gene product] [miRTarBase; PMID 22805767]

Intercellular roles and location: intracellular
NetPath pathways: Androgen receptor (AR)

Target: TRIM68
Identifier: Q6AZZ1
Protein name: E3 ubiquitin-protein ligase TRIM68